NanR regulon
Bifidobacterium breve DSM 20213, RegPrecise 3

Biological process: Sialic acid utilization
Effector: Sialic acid
Regulator family: GntR/Others
Regulator locus tag: BIFBRE_01963
Regulog: NanR - Bifidobacteriaceae
Regulator type: Transcription factor
Regulation mode: repressor
Size: 8 genes in 2 operons
Method: comparative genomics reconstruction; positions are relative to the first gene's start codon

Regulated operons:
Operon nanB-nanC-nanD-nanF-nanA-nagB2
  Sites: ATAAGTTGTCTGATGTCTTAA at -149 (score 5.5); ATCAGACATCAGATGTCATAT at -42 (score 5.8)
  nanB (BIFBRE_01954): Predicted sialic acid ABC transporter, solute binding component
  nanC (BIFBRE_01955): Predicted sialic acid ABC transporter, permease component
  nanD (BIFBRE_01956): Predicted sialic acid ABC transporter, permease component and ATP-binding component
  nanF (BIFBRE_01957): Predicted sialic acid ABC transporter, ATP binding component
  nanA (BIFBRE_01958): N-acetylneuraminate lyase (EC 2.5.1.56)
  nagB2 (BIFBRE_01959): Glucosamine-6-phosphate deaminase (EC 3.5.99.6)
Operon SSF51658-nanK
  Site: ATTGGACATCAGACGTCTGAT at -36 (score 6.3)
  SSF51658 (BIFBRE_01949): Xylose isomerase-like, TIM barrel domain
  nanK (BIFBRE_01950): N-acetylmannosamine kinase (EC 2.7.1.60)
